# Ethylmalonyl-CoA decarboxylase (gene ECHDC1, UniProt Q9NTX5, HMDBP11726, locus 6q22.33); also called Enoyl-CoA hydratase domain-containing protein 1, Methylmalonyl-CoA decarboxylase, MMCD

Organism: Homo sapiens
EC: 4.1.1.94
Specific function: Decarboxylases ethylmalonyl-CoA decarboxylase, a potentially toxic metabolite, to form butyryl-CoA, suggesting it might be involved in metabolite proofreading. Also has methylmalonyl-CoA decarboxylase activityx at lower level.

## Associated metabolites
(S)-ethylmalonyl-CoA; Butyryl-CoA; S-Methylmalonyl-CoA; Propionyl-CoA

## Gene Ontology
Cellular component: cytosol
Molecular function: carboxy-lyase activity; methylmalonyl-CoA decarboxylase activity